Curated chemical-gene interactions, Comparative Toxicogenomics Database
Organism: Gallus gallus

Interactions in context:
- the compound inhibits the reaction [Thiram results in decreased expression of P2RX7 protein] (PMID 29750168)

Effects on cell and tissue processes:
- the compound inhibits the reaction [Thiram results in increased negative regulation of angiogenesis], in Tibia, Growth Plate (PMID 29750168)

Compound: icariin (MeSH C056599)
